Automatic matches of the figure's words to Homo sapiens gene names (unchecked): PLCB4, PLCB3, PRKCH, PRKCE, PRKCG, PLCB2, PLCD1, PRKCB, PRKD3, PLCG2, PRKCA, PRKCI, PLCG1, PLCE1, PLCD4, PRKCZ, PCSK7, PRKCD, PLCZ1, PRKCQ, PLCB1, PLCD3

Caption: To ensure successful invasion of the host cell T. cruzi has developed a multi-step process with redundant mechanisms involving diverse host and parasite molecules. The enzyme Plase A1 (Tc-Plase A1) is secreted by T. cruzi and is widely present during the infectious life stages. Tc-Plase A1 may contribute to lipid modifications on host cells and concomitantly activates the PKC signaling pathway. This suggests that Tc-Plase A1 is involved in the early events of the parasite–host cell interaction and precedes parasite invasion.
Paper: Interactions between Trypanosoma cruzi Secreted Proteins and Host Cell Signaling Pathways. Renata Watanabe Costa, et al. Front Microbiol. 2016;7:388. PMC4814445, F1
Pathway figure: To ensure successful invasion of the host cell T
